Caption: In the desired pathway, polarization of the cyclohexadienone carbonyl in oxocarbenium intermediates 83 induces bond scission to form tertiary carbocations 84, leading to ring expansion products 6–8. In alternative undesired pathways, dienone–phenol rearrangement of 83 or transannular Friedel–Crafts alkylation of 84 affords 85, which then undergoes 1,2-alkyl shift to 86 leading to tricycles 9 and 10.
Paper: Biomimetic diversity-oriented synthesis of benzannulated medium rings via ring expansion. Renato A. Bauer, et al. Nat Chem Biol. 2013 Jan;9(1):21-29. PMC3556477, Figure 2
Pathway figure: Biomimetic diversity-oriented synthesis of benzannulated medium rings via ring expansion
